An enzyme

Reaction
- 6-oxocineole + NADPH + H+ + O2 = 1,6,6-trimethyl-2,7-dioxabicyclo[3.2.2]nonan-3-one + NADP+ + H2O

Reactions in KEGG
- 6-Oxocineole + Oxygen + NADPH + H+ <=> 1,6,6-Trimethyl-2,7-dioxabicyclo[3.2.2]nonan-3-one + NADP+ + H2O (R02995)

Substrates
- 6-oxocineole; NADPH; H+; O2

Products
- 1,6,6-trimethyl-2,7-dioxabicyclo[3.2.2]nonan-3-one; NADP+; H2O

Pathways
- Monoterpenoid biosynthesis (map00902)
- Biosynthesis of secondary metabolites (map01110)

The enzyme described above: 6-oxocineole dehydrogenase
EC 1.14.13.51
Class: Oxidoreductases > Acting on paired donors, with incorporation or reduction of molecular oxygen > With NADH or NADPH as one donor, and incorporation of one atom of oxygen into the other donor
Systematic name: 6-oxocineole,NADPH:oxygen oxidoreductase
Also called: 6-oxocineole oxygenase

Comment
- The product undergoes non-enzymic cleavage and subsequent ring closure to form the lactone 4,5-dihydro-5,5-dimethyl-4-(3-oxobutyl)furan-2(3H)-one.

History
- EC 1.14.13.51 created 1992

References
- Williams DR et al. Metabolism of 1,8-cineole by Rhodococcus species: ring cleavage reactions. J Gen Microbiol 135:1957-1967 (1989)
